Data on one enzyme class from the literature (BRENDA)
Reaction: geranyl diphosphate + 2,4-dihydroxy-6-pentylbenzoate = diphosphate + cannabigerolate

Fellermeier, M.; Zenk, M. Prenylation of olivetolate by a hemp transferase yields cannabigerolic acid, the precursor of tetrahydrocannabinol (1998), FEBS Lett., 427, 283-285.
Organisms: Cannabis sativa
Natural substrates and products: geranyl diphosphate + 2,4-dihydroxy-6-pentylbenzoate -> diphosphate + cannabigerolate
Substrates and products: geranyl diphosphate + 2,4-dihydroxy-6-pentylbenzoate -> diphosphate + cannabigerolate (i.e. olivetolate); the enzyme accepts geranyldiphosphate and to a lesser degree also neryldiphosphate as a cosubstrate. Olivetol is inactive as a prenyl acceptor, GOT is specific for olivetolic acid
Metals and ions: Mg2+ (essentially required)
KM: Michaelis-Menten kinetics with geranyl diphosphate as substrate
Function: metabolism (GOT is the first enzyme in the biosynthesis of DELTA1-tetrahydrocannabinolic acid and cannabinoids)
Source tissue: leaf (young)
pH optimum: 7
Temperature optimum: 30 °C

Luo, X.; Reiter, M.; d'Espaux, L.; Wong, J.; Denby, C.; Lechner, A.; Zhang, Y.; Grzybowski, A.; Harth, S.; Lin, W.; Lee, H.; Yu, C.; Shin, J.; Deng, K.; Benites, V.; Wang, G.; Baidoo, E.; Chen, Y.; Dev, I.; Petzold, C.; Keasling, J. Complete biosynthesis of cannabinoids and their unnatural analogues in yeast (2019), Nature, 567, 123-126 .
Organisms: Cannabis sativa
Natural substrates and products: geranyl diphosphate + olivetolic acid -> diphosphate + cannabigerolate
KM: 0.00673 mM for olivetolic acid (at pH 8.5 and 30°C)
Localisation: microsome
Cloning: expressed in yeast

Enzyme: EC 2.5.1.102: geranyl-pyrophosphate-olivetolic acid geranyltransferase.
Class: Transferases > Transferring alkyl or aryl groups, other than methyl groups > Transferring alkyl or aryl groups, other than methyl groups (only sub-subclass identified to date)
Synonyms: geranylpyrophosphate:olivetolate geranyltransferase, GOT
MetaCyc pathways: cannabinoid biosynthesis
Fellermeier 1998, Protein: var. Skunk
Fellermeier 1998, Names used: geranylpyrophosphate:olivetolate geranyltransferase; GOT
Luo 2019, Protein: GOT (A0A455ZJC3)
Luo 2019, Names used: geranylpyrophosphate:olivetolate geranyltransferase; GOT; PT4-T